Pathway figure: Myoblast regulation mediated by miR-16-5p
Paper: MiR-16-5p targets SESN1 to regulate the p53 signaling pathway, affecting myoblast proliferation and apoptosis, and is involved in myoblast differentiation. Bolin Cai, et al. Cell Death Dis. 2018 Mar;9(3):367. PMC5840423, F8
Automatic matches of the figure's words to Mus musculus gene names (unchecked): Myhc, Myog, Fas

Caption: Briefly, miR-16-5p inhibits expression of both mRNA and protein of SESN1 by directly binding to the 3′ UTR of SESN1. SESN1 can participate in the regulation of the p53 signaling pathway by feedback control of p53, thus promoting and repressing myoblast proliferation and apoptosis, respectively. Meanwhile, SESN1 is involved in myoblast differentiation
